Ortholog: gap junction delta-3 protein
KEGG ortholog K07627
Symbol: GJD3, GJC1

Functional classification:
KEGG Orthology (KO) > Not Included in Pathway or Brite > Unclassified: signaling and cellular processes > Structural proteins

Genes in model organisms:
Homo sapiens (human): GJD3
Mus musculus (house mouse): Gjd3
Rattus norvegicus (rat): Gjd3

Cross-references:
GO: 0005243

References:
Nielsen PA et al. Molecular cloning, functional expression, and tissue distribution of a novel human gap junction-forming protein, connexin-31.9. Interaction with zona occludens protein-1. J Biol Chem 277:38272-83 (2002) doi:10.1074/jbc.M205348200
